Automatic matches of the figure's words to Homo sapiens gene names (unchecked): ZNF366, GTF2B, IL6

Caption: Downregulation of the proteasome inhibits the NK-κB pathway, together with up-regulation of ZNF366 and down-regulation of GTF2B, which jointly inhibit IL-6 production, which is ultimately reflected in the reduction of inflammation and oxidative stress
Paper: The duplexity of insulin: The integrated bioinformatics analysis and machine learning identified key genes for type 2 diabetes. Nan Gao, et al. Biochem Biophys Rep. 2025 Sep;43(NA). PMC12242453, F7
Pathway figure: Duplexity of insulin: The integrated bioinformatics analysis and machine learning identified key genes for type 2 diabetes
